Regulon: kdgR regulon
Organism: Bacillus subtilis subsp. subtilis str. 168
Source: Abasy Atlas
Regulator gene: BSU22120, transcriptional repressor of the Kdg operon (KdgR-galacturonate)

Repressed targets (6):
- kduI (BSU22130), 4-deoxy-l-threo-5-hexosulose-uronate ketol-isomerase: weak evidence
- kdgT (BSU22090), 2-keto-3-deoxygluconate permease: weak evidence
- kduD (BSU22140), 2-dehydro-3-deoxy-D-gluconate 5-dehydrogenase: weak evidence
- kdgR (BSU22120), LacI family transcriptional regulator: weak evidence
- kdgK (BSU22110), 2-dehydro-3-deoxygluconokinase: weak evidence
- kdgA (BSU22100), KHG/KDPG aldolase: weak evidence
